DTNBP1 (dystrobrevin binding protein 1)
Signalling relations curated in SPIKE. Organism: Homo sapiens.

Interacts with: NBEA (Y2H) [PMID 17043677, 17145710]; PSME3 (Y2H) [PMID 17145710]; CCND3 (IP) [PMID 16189514]; ABI3 (IP) [PMID 16189514]; BLOC1S6 (Y2H) [PMID 15102850, 17145710]; IPO5 (Y2H) [PMID 17043677, 17145710]; RAB11A (Y2H) [PMID 17043677, 17145710]; KIAA0408 (Y2H) [PMID 17145710]; SFR1 (Y2H) [PMID 17043677, 17145710]; HGS (IP) [PMID 16713569]; BRF1 (Y2H) [PMID 17043677, 17145710]; BICRAL (Y2H) [PMID 17145710]; ZNF490 (Y2H) [PMID 17043677, 17145710]; ARFIP2 (IP) [PMID 16189514]; BLOC1S1 (Y2H) [PMID 15102850, 17145710]; NCK1 [PMID 17474147]; BLOC1S2 (Y2H) [PMID 15102850, 17145710]; AKAP6 (Y2H) [PMID 17043677, 17145710]; EXOC4 (Y2H) [PMID 17043677]; BLOC1S5 (Y2H) [PMID 17145710]; CCNA2 (Y2H) [PMID 17145710]; RBSN (Y2H) [PMID 17145710]; MACF1 (Y2H) [PMID 17043677, 17145710]; DTNA (IP) [PMID 16713569]; SYNE1 (Y2H) [PMID 17145710]
Interacts with: SYBU (Y2H) [PMID 17043677]; PIK3R1 [PMID 17474147]; PLCG1 [PMID 17474147]; SNAPIN (Y2H) [PMID 15102850, 17145710]; BLOC1S3 (Y2H) [PMID 15102850, 17145710]; DST (Y2H) [PMID 17145710]; DGCR6L (IP) [PMID 16189514]; DTNBP1 [PMID 15102850]; DTNBP1 [PMID 15102850]; PPP3CA (Y2H) [PMID 17043677]